SynGO synapse annotation of Ctbp1
Organism: Mus musculus
Type: Gene Ontology causal activity model
Rationale: Immunoelectron microscopy using the pre-embedding immunoperoxidase method detects CtBP1 immunoreactivity in the molecular layer of the cerebellum exclusively in presynaptic terminals of both asymmetric and symmetric synapses.. Experimental description: Brains of adult C57/BL6 mice of mixed sex were used in all biochemical experiments and for preparation of brain slices p.2.

Annotated activities:
1. activity of Ctbp1 [PMID 22745816]
   occurs in: presynaptic active zone cytoplasmic component (part of GABA-ergic synapse (part of cerebellum)) [PMID 22745816]
2. activity of Ctbp1 [PMID 22745816]
   occurs in: presynaptic active zone cytoplasmic component (part of glutamatergic synapse (part of cerebellum)) [PMID 22745816]
3. activity of Ctbp1 [PMID 22745816]
   occurs in: presynaptic active zone cytoplasmic component (part of glutamatergic synapse (part of brain)) [PMID 22745816]

Gene products: Ctbp1